C1x-C2x:*-*:C1z+C2x-C2y+C2x; C1z-C2y:O1a-*:C1x+C1x+C1z-C1x+C2x+C1z
KEGG reaction class RC00973 (atom-type changes at the reaction centre, the different atoms and the matched atoms)

Substrate-product pairs:
Ergosterol / 5alpha-Ergosta-7,22-diene-3beta,5-diol

Reactions:
5alpha-Ergosta-7,22-diene-3beta,5-diol <=> Ergosterol + H2O (R03675)
